Caption: The BPA disruption mechanism via the TGF‑β signaling pathway (adapted from Dong et al. 2021). Upon BPA exposure, the TGF‑β1 signaling pathway is activated via the ERRα‑BPA complex bound to the TGF‑β1 gene promoter, leading to cell proliferation and inhibition of cell differentiation. BPA bisphenol A; ERR estrogen-related receptor; TGF‑β1 transforming growth factor-β1; AURKB aurora kinase B; Myc-Max Myc/Max heterodimer; Id2 inhibitor of DNA binding 2; Smads suppressor mothers against decapentaplegia
Paper: Mechanisms of bisphenol A and its analogs as endocrine disruptors via nuclear receptors and related signaling pathways. Mark Stanojević, et al. Arch Toxicol. 2025 Mar 21;99(6). PMC12185661, F4
Pathway figure: BPA disruption mechanism via the TGF‑B signaling pathway (adapted from Dong et al
